A mathematical model

Component membrane
  values: V = -80.6475 millivolt, Cm = 1 microF per cm2, Vmyo = 2.2826e-06 microlitre, VJSR = 1.2e-09 microlitre, VNSR = 2.098e-07 microlitre, Vss = 3.0734e-08 microlitre, Acap = 1.541e-05 cm2, Ko = 5400 micromolar, Nao = 140000 micromolar, Cao = 1000 micromolar, Clo = 132000 micromolar, Cli = 30000 micromolar, R = 8.314 joule per mole kelvin, T = 298 kelvin, F = 96.5 coulomb per millimole, stim_start = 20 millisecond, stim_end = 500000 millisecond, stim_period = 2000 millisecond, stim_duration = 0.5 millisecond, stim_amplitude = -80 picoA per picoF
  i_stim = {stim_amplitude if time >= stim_start and time <= stim_end and time - stim_start - floor((time - stim_start) / stim_period) * stim_period <= stim_duration; otherwise 0}
  d(V)/dtime = -(i_CaL + i_CaT + i_pCa + i_NaCa + i_Cab + i_Na + i_Nab + i_NaK + i_Kto_f + i_K1 + i_Ks + i_Kur + i_Kss + i_Kr + i_ClCa + i_stim)
Component calcium_concentration
  values: Cai = 0.2049 micromolar, Cass = 0.1867 micromolar, CaJSR = 705.542 micromolar, CaNSR = 703.306 micromolar, CMDN_tot = 25 micromolar, CSQN_tot = 15000 micromolar, Km_CMDN = 0.238 micromolar, Km_CSQN = 800 micromolar
  d(Cai)/dtime = Bi * (J_leak + J_xfer - (J_up + J_trpn))
  d(Cass)/dtime = Bss * (J_rel * VJSR / Vss - (J_xfer * Vmyo / Vss + (i_CaL + i_Cab + i_pCa + i_CaT - 2 * i_NaCa) * Acap * Cm / (2 * Vss * F)))
  d(CaJSR)/dtime = BJSR * (J_xfer - J_rel)
  d(CaNSR)/dtime = (J_up - J_leak) * Vmyo / VNSR - J_tr * VJSR / VNSR
  Bi = (1 + CMDN_tot * Km_CMDN / (Km_CMDN + Cai)^2)^(-1)
  Bss = (1 + CMDN_tot * Km_CMDN / (Km_CMDN + Cass)^2)^(-1)
  BJSR = (1 + CSQN_tot * Km_CSQN / (Km_CSQN + CaJSR)^2)^(-1)
Component calcium_fluxes
  values: k_plus_htrpn = 0.00237 per micromolar millisecond, k_minus_htrpn = 3.2e-05 per millisecond, k_plus_ltrpn = 0.0327 per micromolar millisecond, k_minus_ltrpn = 0.0196 per millisecond, P_RyR = 2.8603e-14, v1 = 0.45 per millisecond, tau_tr = 20 millisecond, v2 = 2.088e-05 per millisecond, tau_xfer = 8 millisecond, v3 = 0.09 micromolar per millisecond, Km_up = 0.5 micromolar
  J_rel = v1 * (P_O1 + P_O2) * (CaJSR - Cass) * P_RyR
  J_tr = (CaNSR - CaJSR) / tau_tr
  J_xfer = (Cass - Cai) / tau_xfer
  J_leak = v2 * (CaNSR - Cai)
  J_up = v3 * Cai^2 / (Km_up^2 + Cai^2)
  J_trpn = k_plus_htrpn * Cai * (HTRPN_tot - HTRPN_Ca) + k_plus_ltrpn * Cai * (LTRPN_tot - LTRPN_Ca) - (k_minus_htrpn * HTRPN_Ca + k_minus_ltrpn * LTRPN_Ca)
  d(P_RyR)/dtime = (-0.04) * P_RyR - 0.1 * i_CaL / i_CaL_max * exp((-(V - 5)^2) / 648)
Component calcium_buffering
  values: LTRPN_tot = 35 micromolar, HTRPN_tot = 70 micromolar, LTRPN_Ca = 8.922 micromolar, HTRPN_Ca = 66.0407 micromolar
  d(LTRPN_Ca)/dtime = k_plus_ltrpn * Cai * (LTRPN_tot - LTRPN_Ca) - k_minus_ltrpn * LTRPN_Ca
  d(HTRPN_Ca)/dtime = k_plus_htrpn * Cai * (HTRPN_tot - HTRPN_Ca) - k_minus_htrpn * HTRPN_Ca
Component ryanodine_receptors
  values: P_O1 = 0.0011, P_O2 = 2.9799e-08, P_C2 = 0.1003, k_plus_a = 0.00608 micromolar4 per millisecond, k_minus_a = 0.07125 per millisecond, k_plus_b = 0.00405 micromolar3 per millisecond, k_minus_b = 0.965 per millisecond, k_plus_c = 0.009 per millisecond, k_minus_c = 0.0008 per millisecond, m = 3, n = 4
  d(P_O1)/dtime = k_plus_a * Cass^n * P_C1 + k_minus_b * P_O2 + k_minus_c * P_C2 - (k_minus_a * P_O1 + k_plus_b * Cass^m * P_O1 + k_plus_c * P_O1)
  P_C1 = 1 - (P_C2 + P_O1 + P_O2)
  d(P_O2)/dtime = k_plus_b * Cass^m * P_O1 - k_minus_b * P_O2
  d(P_C2)/dtime = k_plus_c * P_O1 - k_minus_c * P_C2
Component L_type_calcium_current
  values: i_CaL_max = 7 picoA per picoF, E_CaL = 63 millivolt, g_CaL = 0.19019 milliS per microF, O = 4.4776e-12, C2 = 0.00016996, C3 = 1.1754e-08, C4 = 6.1239e-10, I1 = 1.545e-09, I2 = 6.4226e-08, I3 = 6.5201e-07, Kpcb = 0.0005 per millisecond, Kpc_max = 0.23324 per millisecond, Kpc_half = 20 micromolar
  i_CaL = g_CaL * O * driving_term_ohmic
  driving_term_ohmic = V - E_CaL
  d(O)/dtime = alpha * C4 + Kpcb * I1 + 0.001 * (alpha * I2 - Kpcf * O) - (4 * beta * O + gamma * O)
  C1 = 1 - (O + C2 + C2 + C3 + C4 + I1 + I2 + I3)
  d(C2)/dtime = 4 * alpha * C1 + 2 * beta * C3 - (beta * C2 + 3 * alpha * C2)
  d(C3)/dtime = 3 * alpha * C2 + 3 * beta * C4 - (2 * beta * C3 + 2 * alpha * C3)
  d(C4)/dtime = 2 * alpha * C3 + 4 * beta * O + 0.01 * (4 * Kpcb * beta * I1 - alpha * gamma * C4) + 0.002 * (4 * beta * I2 - Kpcf * C4) + 4 * beta * Kpcb * I3 - (3 * beta * C4 + alpha * C4 + 1 * gamma * Kpcf * C4)
  d(I1)/dtime = gamma * O + 0.001 * (alpha * I3 - Kpcf * I1) + 0.01 * (alpha * gamma * C4 - 4 * beta * Kpcf * I1) - Kpcb * I1
  d(I2)/dtime = 0.001 * (Kpcf * O - alpha * I2) + Kpcb * I3 + 0.002 * (Kpcf * C4 - 4 * beta * I2) - gamma * I2
  d(I3)/dtime = 0.001 * (Kpcf * I1 - alpha * I3) + gamma * I2 + 1 * gamma * Kpcf * C4 - (4 * beta * Kpcb * I3 + Kpcb * I3)
  alpha = 0.4 * exp((V + 12) / 10) * (1 + 0.7 * exp((-(V + 40)^2) / 10) - 0.75 * exp((-(V + 20)^2) / 400)) / (1 + 0.12 * exp((V + 12) / 10))
  beta = 0.05 * exp((-(V + 12)) / 13)
  gamma = Kpc_max * Cass / (Kpc_half + Cass)
  Kpcf = 13 * (1 - exp((-(V + 14.5)^2) / 100))
Component T_type_calcium_current
  values: E_CaT = 50 millivolt, g_CaT = 0.055 milliS per microF
  i_CaT = g_CaT * b * g * (V - E_CaT)
Component T_type_calcium_current_b_gate
  values: b = 0.0047
  b_infinity = 1 / (1 + exp((-(V + 48)) / 6.1))
  tau_b = 0.1 + 5.4 / (1 + exp((V + 100) / 6.6))
  d(b)/dtime = (b_infinity - b) / tau_b
Component T_type_calcium_current_g_gate
  values: g = 0.902
  g_infinity = 1 / (1 + exp((V + 66) / 6.6))
  tau_g = 8 + 32 / (1 + exp((V + 65) / 5))
  d(g)/dtime = (g_infinity - g) / tau_g
Component calcium_pump_current
  values: i_pCa_max = 0.2 picoA per picoF, Km_pCa = 0.5 micromolar
  i_pCa = i_pCa_max * Cai^2 / (Km_pCa^2 + Cai^2)
Component sodium_calcium_exchange_current
  values: k_NaCa = 907.68 picoA per picoF, K_mNa = 87500 micromolar, K_mCa = 1380 micromolar, k_sat = 0.1, eta = 0.35
  i_NaCa = k_NaCa * 1 / (K_mNa^3 + Nao^3) * 1 / (K_mCa + Cao) * 1 / (1 + k_sat * exp((eta - 1) * V * F / (R * T))) * (exp(eta * V * F / (R * T)) * Nai^3 * Cao - exp((eta - 1) * V * F / (R * T)) * Nao^3 * Cai)
Component calcium_background_current
  values: g_Cab = 0.00025 milliS per microF
  i_Cab = g_Cab * (V - E_CaN)
  E_CaN = R * T / (2 * F) * ln(Cao / Cai)
Component sodium_concentration
  values: Nai = 21747 micromolar
  d(Nai)/dtime = (-(i_Na + i_Nab + 3 * i_NaK + 3 * i_NaCa)) * Acap * Cm / (Vmyo * F)
Component fast_sodium_current
  values: g_Na = 10 milliS per microF
  i_Na = g_Na * m^3 * h * j * (V - E_Na)
  E_Na = R * T / F * ln(Nao / Nai)
Component fast_sodium_current_m_gate
  values: m = 0.0032
  alpha_m = 0.32 * (V + 47.13) / (1 - exp((-0.1) * (V + 47.13)))
  beta_m = 0.08 * exp((-V) / 11)
  d(m)/dtime = alpha_m - (alpha_m + beta_m) * m
Component fast_sodium_current_h_gate
  values: h = 0.9606
  alpha_h = {0.135 * exp((80 + V) / (-6.8)) if V < -40; otherwise 0}
  beta_h = {3.56 * exp(0.079 * V) + 310000 * exp(0.35 * V) if V < -40; otherwise 1 / (0.13 * (1 + exp((V + 10.66) / (-11.1))))}
  d(h)/dtime = alpha_h - (alpha_h + beta_h) * h
Component fast_sodium_current_j_gate
  values: j = 0.9744
  alpha_j = {(-(127140 * exp(0.2444 * V) + 3.474e-05 * exp((-0.04391) * V))) * (V + 37.78) / (1 + exp(0.311 * (V + 79.23))) if V < -40; otherwise 0}
  beta_j = {0.1212 * exp((-0.01052) * V) / (1 + exp((-0.1378) * (V + 40.14))) if V < -40; otherwise 0.3 * exp((-2.535e-07) * V) / (1 + exp((-0.1) * (V + 32)))}
  d(j)/dtime = alpha_j - (alpha_j + beta_j) * j
Component sodium_background_current
  values: g_Nab = 0.0026 milliS per microF
  i_Nab = g_Nab * (V - E_Na)
Component potassium_concentration
  values: Ki = 136450 micromolar
  d(Ki)/dtime = (-(i_Kto_f + i_K1 + i_Ks + i_Kss + i_Kur + i_Kr - 2 * i_NaK)) * Acap * Cm / (Vmyo * F)
Component fast_transient_outward_potassium_current
  values: g_Kto_f = 0.1017 milliS per microF, ato_f = 0.0032, ito_f = 0.753
  i_Kto_f = g_Kto_f * ato_f^6.5 * ito_f * (V - E_K)
  E_K = R * T / F * ln(Ko / Ki)
  d(ato_f)/dtime = alpha_a * (1 - ato_f) - beta_a * ato_f
  d(ito_f)/dtime = (ito_f_infinity - ito_f) / tau_ito_f
  ito_f_infinity = alpha_i / (alpha_i + beta_i)
  tau_ito_f = 1 / (0.000152 * exp((-(V + 13.5)) / 7) / (0.067083 * exp((-(V + 33.5)) / 7) + 1) + 0.00095 * exp((V + 33.5) / 7) / (0.051335 * exp((V + 33.5) / 7) + 1))
  alpha_a = 0.18064 * exp(0.03577 * (V + 30))
  beta_a = 0.3956 * exp((-0.06237) * (V + 30))
  alpha_i = 0.000152 * exp((-(V - 3.81)) / 15.75) / (0.0067083 * exp((-(V + 132.05)) / 15.75) + 1)
  beta_i = 0.00095 * exp((V + 132.05) / 15.75) / (0.051335 * exp((V + 132.05) / 15.75) + 1)
Component ultra_rapidly_activating_delayed_rectifier_potassium_current
  values: g_Kur = 0.0048 milliS per microF, aur = 0.00052471, iur = 0.9866
  i_Kur = g_Kur * aur * iur * (V - E_K)
  d(aur)/dtime = (ass - aur) / tau_aur
  d(iur)/dtime = (iss - iur) / tau_iur
  ass = 1 / (1 + exp((-(V + 22.5)) / 7.7))
  tau_aur = 0.493 * exp((-0.0629) * V) + 2.058
  iss = 1 / (1 + exp((V + 45.2) / 5.7))
  tau_iur = 1200 - 170 / (1 + exp((V + 45.2) / 5.7))
Component non_inactivating_steady_state_potassium_current
  values: g_Kss = 0.015 milliS per microF, aKss = 0.85
  i_Kss = g_Kss * aKss * (V - E_K)
  d(aKss)/dtime = (ass - aKss) / tau_Kss
  tau_Kss = 39.3 * exp((-0.0862) * V) + 13.17
Component time_independent_potassium_current
  values: g_K1 = 0.235 milliS per microF
  i_K1 = g_K1 * Ko / (Ko + 210) * (V - E_K) / (1 + exp(0.0896 * (V - E_K)))
Component slow_delayed_rectifier_potassium_current
  values: g_Ks = 0.046 milliS per microF, nKs = 0.0026
  i_Ks = g_Ks * nKs^2 * (V - E_K)
  d(nKs)/dtime = alpha_n * (1 - nKs) - beta_n * nKs
  alpha_n = 4.81333e-06 * (V + 26.5) / (1 - exp((-0.128) * (V + 26.5)))
  beta_n = 9.53333e-05 * exp((-0.038) * (V + 26.5))
Component rapid_delayed_rectifier_potassium_current
  values: g_Kr = 1.17 milliS per microF, O_K = 0.0021, C_K1 = 0.0011, C_K2 = 0.00083641, I_K = 0.00043522, kb = 0.036778 per millisecond, kf = 0.023761 per millisecond
  i_Kr = g_Kr * O_K * (V - E_K)
  C_K0 = 1 - (C_K1 + C_K2 + O_K + I_K)
  d(C_K2)/dtime = kf * C_K1 + beta_a1 * O_K - (kb * C_K2 + alpha_a1 * C_K2)
  d(C_K1)/dtime = alpha_a0 * C_K0 + kb * C_K2 - (beta_a0 * C_K1 + kf * C_K1)
  d(O_K)/dtime = alpha_a1 * C_K2 + beta_i * I_K - (beta_a1 * O_K + alpha_i * O_K)
  d(I_K)/dtime = alpha_i * O_K - beta_i * I_K
  alpha_a0 = 0.022348 * exp(0.01176 * V)
  beta_a0 = 0.047002 * exp((-0.0631) * V)
  alpha_a1 = 0.013733 * exp(0.038198 * V)
  beta_a1 = 6.89e-05 * exp((-0.04178) * V)
  alpha_i = 0.090821 * exp(0.023391 * (V + 5))
  beta_i = 0.006497 * exp((-0.03268) * (V + 5))
Component sodium_potassium_pump_current
  values: i_NaK_max = 0.88 picoA per picoF, Km_Nai = 21000 micromolar, Km_Ko = 1500 micromolar
  i_NaK = i_NaK_max * f_NaK * 1 / (1 + (Km_Nai / Nai)^1.5) * Ko / (Ko + Km_Ko)
  f_NaK = 1 / (1 + 0.1245 * exp((-0.1) * V * F / (R * T)) + 0.0365 * sigma * exp((-V) * F / (R * T)))
  sigma = 1 / 7 * (exp(Nao / 67300) - 1)
Component calcium_activated_chloride_current
  values: P_ClCa = 2.74e-07 cm per second, Km_Cl = 4 micromolar, n_ClCa = 3
  f_ClCa = (Cass / (Km_Cl + Cass))^n_ClCa
  i_ClCa = 1 * P_ClCa * f_ClCa * V * F^2 / (R * T) * (Clo * exp(V * F / (R * T)) - Cli) / (exp(V * F / (R * T)) - 1)

This is Mathematical model of the neonatal mouse ventricular action potential (CellML model, repository CardiacModelling/ical-model-review).

Publication: PMID 18408122

This CellML model is known to run in OpenCell and COR to recreate the published results. The units have been checked and are consistent.
ABSTRACT: Therapies for heart disease are based largely on our understanding of the adult myocardium. The dramatic differences in action potential (AP) shape between neonatal and adult cardiac myocytes, however, indicate that a different set of molecular interactions in neonatal myocytes necessitates different treatment for newborns. Computational modeling is useful for synthesizing data to determine how interactions between components lead to systems-level behavior, but this technique has not been used extensively to study neonatal heart cell function. We created a mathematical model of the neonatal (day 1) mouse myocyte by modifying, on the basis of experimental data, the densities and/or formulations of ion transport mechanisms in an adult cell model. The new model reproduces the characteristic AP shape of neonatal cells, with a brief plateau phase and longer duration than the adult (action potential duration at 80% repolarization = 60.1 vs. 12.6 ms). The simulation results are consistent with experimental data, including 1) decreased density and altered inactivation of transient outward K+ currents, 2) increased delayed rectifier K+ currents, 3) Ca2+ entry through T-type as well as L-type Ca2+ channels, 4) increased Ca2+ influx through Na+/Ca2+ exchange, and 5) Ca2+ transients resulting from transmembrane Ca2+ entry rather than release from the sarcoplasmic reticulum (SR). Simulations performed with the model generated novel predictions, including increased SR Ca2+ leak and elevated intracellular Na+ concentration in neonatal compared with adult myocytes. This new model can therefore be used for testing hypotheses and obtaining a better quantitative understanding of differences between neonatal and adult physiology.
The original paper reference is cited below:
Mathematical model of the neonatal mouse ventricular action potential, Linda J. Wang and Eric A. Sobie, 2008,American Journal of Physiology: Heart and Circulatory Physiology, 294, H2565-H2575. PubMed ID: 18408122